Category: Cystatins, type 2
Organism: Homo sapiens
Source: HGNC, mainclass

Members (13):
- CST1, CST11, CST2, CST3, CST4, CST5, CST6, CST7, CST8, CST9, CST9L, CST9LP1, CSTL1